Left side:
- N-dodecanoylsphing-4-enine [N-dodecanoylsphingosine]: CHEBI:72956; formula C30H59NO3, charge 0; SMILES CCCCCCCCCCCCC/C=C/[C@@H](O)[C@H](CO)NC(=O)CCCCCCCCCCC
- H2O [water]: CHEBI:15377; formula H2O, charge 0; SMILES O
Right side:
- dodecanoate: CHEBI:18262; formula C12H23O2, charge -1; SMILES CCCCCCCCCCCC(=O)[O-]
- sphing-4-enine [sphingosine(1+)]: CHEBI:57756; formula C18H38NO2, charge 1; SMILES CCCCCCCCCCCCC/C=C/[C@@H](O)[C@@H]([NH3+])CO
Reaction SMILES (left to right): CCCCCCCCCCCCC/C=C/[C@@H](O)[C@H](CO)NC(=O)CCCCCCCCCCC.[H]O[H]>>CCCCCCCCCCCC(=O)[O-].CCCCCCCCCCCCC/C=C/[C@@H](O)[C@@H]([NH3+])CO
Status: approved, chemically balanced.

Enzymes curated in Swiss-Prot (19 proteins, 11 organisms):
- Danio rerio (Zebrafish) (Brachydanio rerio): asah2, Neutral ceramidase (Q5W7F1; physiological direction left-to-right and right-to-left; experimental; PMID:15271994)
- Homo sapiens (Human): NAAA, N-acylethanolamine-hydrolyzing acid amidase (Q02083; physiological direction left-to-right; experimental; PMID:15655246); ASAH1, Acid ceramidase (Q13510; physiological direction left-to-right and right-to-left; experimental; PMID:11451951, PMID:12764132, PMID:12815059, PMID:15655246, PMID:29692406, PMID:7744740); ACER2, Alkaline ceramidase 2 (Q5QJU3; physiological direction left-to-right; experimental; PMID:20089856); ASAH2, Neutral ceramidase (Q9NR71; physiological direction left-to-right and right-to-left; experimental; PMID:16229686, PMID:30154232)
- Mus musculus (Mouse): Acer2, Alkaline ceramidase 2 (Q8VD53; physiological direction left-to-right; by similarity); Naaa, N-acylethanolamine-hydrolyzing acid amidase (Q9D7V9; physiological direction left-to-right; by similarity); Asah2, Neutral ceramidase (Q9JHE3; physiological direction left-to-right and right-to-left; experimental; PMID:10652340, PMID:21613224); Asah1, Acid ceramidase (Q9WV54; physiological direction left-to-right and right-to-left; experimental; PMID:9653654)
- Rattus norvegicus (Rat): Naaa, N-acylethanolamine-hydrolyzing acid amidase (Q5KTC7; physiological direction left-to-right; by similarity); Asah1, Acid ceramidase (Q6P7S1; physiological direction left-to-right and right-to-left; by similarity); Asah2, Neutral ceramidase (Q91XT9; physiological direction left-to-right and right-to-left; experimental; PMID:11328816, PMID:15123644)
- Balaenoptera acutorostrata scammoni (North Pacific minke whale) (Balaenoptera davidsoni): ASAH1, Acid ceramidase (A0A383ZFX3; physiological direction left-to-right and right-to-left; by similarity)
- Bos taurus (Bovine): ASAH1, Acid ceramidase (Q17QB3; physiological direction left-to-right and right-to-left; by similarity)
- Cavia porcellus (Guinea pig): NAAA, N-acylethanolamine-hydrolyzing acid amidase (H0VCJ6; physiological direction left-to-right; by similarity)
- Heterocephalus glaber (Naked mole rat): ASAH1, Acid ceramidase (A0A0P6JG37; by similarity)
- Macaca fascicularis (Crab-eating macaque) (Cynomolgus monkey): ASAH1, Acid ceramidase (Q60HH4; physiological direction left-to-right and right-to-left; by similarity)
- Oryctolagus cuniculus (Rabbit): NAAA, N-acylethanolamine-hydrolyzing acid amidase (G1T7U7; physiological direction left-to-right; by similarity)
- Pan troglodytes (Chimpanzee): ASAH1, Acid ceramidase (A5A6P2; physiological direction left-to-right and right-to-left; by similarity)

Literature: PMID:12764132, PMID:12815059, PMID:7744740, PMID:10652340, PMID:16229686, PMID:20089856, PMID:11451951, PMID:12783875, PMID:15655246

These participants make up RHEA:41291: N-dodecanoylsphing-4-enine + H2O = dodecanoate + sphing-4-enine
Gene Ontology function: GO:0017040 N-acylsphingosine amidohydrolase activity
Specific form of: an N-acylsphing-4-enine + H2O = sphing-4-enine + a fatty acid (RHEA:20856)
